Chemokine CCL1 as a therapeutic target for pulmonary fibrosis: comments on ‘The chemokine CCL1 triggers an AMFR‒SPRY1 pathway that promotes differentiation of lung fibroblasts into myofibroblasts and drives pulmonary fibrosis’
Chemokine CCL1 as a therapeutic target for pulmonary fibrosis: comments on ‘The chemokine CCL1 triggers an AMFR‒SPRY1 pathway that promotes differentiation of lung fibroblasts into myofibroblasts and drives pulmonary fibrosis’. Shanshan Liu, et al. J Mol Cell Biol. 2022 Jan;14(1):mjab080. PMC8872821, F1

Illustration of the CCL1 working model in pulmonary fibrosis. Chronic lung injury triggers the release of CCL1 from activated alveolar macrophages, and this in turn activates lung fibroblasts by binding to AMFR on the membrane of these cells, thereby driving fibrogenic protein synthesis by activating the Ras‒ERK‒p70S6K pathway. AEC1, type I alveolar epithelial cells; AEC2, type 2 alveolar epithelial cells.

Candidate Homo sapiens genes, from OCR of the figure and alias matching: AMFR, CCL1, SPRY1
Candidate Mus musculus genes, from OCR of the figure and alias matching: Amfr, Ccl1, Spry1, ras
